Organism: Homo sapiens
Source: HGNC, mainclass

Members (4):
1. MAF, MAFA, MAFB, NRL

Category: Large MAF bZIP transcription factor family